Mtf2 (MGI:MGI:105050)
Organism: Mus musculus
Type: Gene Ontology causal activity model

Annotated activities:
- Mtf2 acts causally upstream of or within cellular response to leukemia inhibitory factor [expression pattern: PMID 20439489]